7alpha-Hydroxydehydroepiandrosterone
KEGG compound C18045
Also called: 7alpha-OH-DHEA; 3beta,7alpha-Dihydroxy-5-androstene-17-one

Properties:
  Formula: C19H28O3
  Exact mass: 304.2038
  Mol weight: 304.42

Reactions:
  Dehydroepiandrosterone + Oxygen + [Reduced NADPH---hemoprotein reductase] <=> 7alpha-Hydroxydehydroepiandrosterone + [Oxidized NADPH---hemoprotein reductase] + H2O (R08961, EC 1.14.14.23)

Pathways:
  Steroid hormone biosynthesis (map00140)

Classification:
  Lipids > ST  Sterol lipids > ST02 Steroids > ST0202 C19 steroids (androgens) and derivatives

Cross-references:
  CAS: 53-00-9
  PubChem: 96024265
  ChEBI: 81471
  LIPIDMAPS: LMST02020101
  NIKKAJI: J575.713D
